Organism: Homo sapiens
Source: UniProt location, location

Members (14):
- CAPRIN1, CASC3, CNOT7, DDX6, FMR1, FXR1, FXR2, L1RE1, LSM14B, MOV10, RBM20, TUT4, ZAR1, ZAR1L

Category: Cytoplasmic ribonucleoprotein granule